MNXR01: reaction in the MetaNetX namespace

Reaction: PMF (MNXM01) = H(+) (MNXM1)
Mass and charge balanced.
Compounds:
- PMF (MNXM01; mnx:PMF), H, charge 1, SMILES [H+]
- H(+) (MNXM1; mnx:PROTON), H, charge 1, SMILES [H+]

The same reaction in each source database:
- MetaNetX MNXR01:
